Candidate Mus musculus genes, from OCR of the figure and alias matching: Mal, Impact, fa

Caption: Hepatic ERα contributes to preserve metabolic homeostasis in the liver of females under an excess of dietary lipids. (A) HFD effects on metabolite–metabolite interaction in the liver of control males, control females, LERKO males, and LERKO females. (B) Metabolic impact analysis of the most relevant biological pathways modified by HFD in the livers of control males, control females, LERKO males, and LERKO females identified through integrative analysis of the changes in the expression of key genes and metabolites. The metabolic pathways are represented as circles according to their enrichment (p-value, Y axis) and topology analyses (pathway impact, X axis) using MetaboAnalyst 5.0 software. The color of each metabolic pathway is related to the p-value obtained from enrichment analysis and its size represents the fold enrichment score; darker circle colors indicate more significant changes of metabolites in the corresponding pathway. The size of the circle corresponds to the pathway impact score and is correlated with the centrality of the involved metabolites.
Paper: ERα-Dependent Regulation of Adropin Predicts Sex Differences in Liver Homeostasis during High-Fat Diet. Clara Meda, et al. Nutrients. 2022 Aug;14(16):3262. PMC9416503, F7
Pathway figure: ERAlpha-Dependent Regulation of Adropin Predicts Sex Differences in Liver Homeostasis during High-Fat Diet
